A proposed pathway for in vitro biosynthesis of HSAF from thioester 9
Synthesis of a 2,4,6,8,10-dodecapentanoic acid thioester as a substrate for biosynthesis of Heat Stable Antifungal Factor (HSAF). Andrew S. Olson, et al. RSC Adv. 2015;5:11644-11648. PMC4350767, F3
